Pathway figure: Combinations of multiple states of complexes
Paper: A comprehensive pathway map of epidermal growth factor receptor signaling. Kanae Oda, et al. Mol Syst Biol. 2005;1:2005.0010-2005.0010. PMC1681468, Figure 6
Candidate Homo sapiens genes, from OCR of the figure and alias matching: NRG1, NRG2, ERBB3

Caption: Combinations of multiple states of complexes. (A) Omitted notation in the EGFR Pathway Map. The 85 kDa regulatory subunit of phosphatidylinositol 3-kinase (PI3K (p85)) binds to active ErbB3 receptor via its phosphorylated tyrosine residues: Tyr1035, Tyr1178, Tyr1203/05, Tyr1241, Tyr1257, and Tyr1270. (B) Detailed portrayal of panel A for distinguishing the complexes according to differences of phosphotyrosine residues. ErbB3, erythroblastic leukemia viral (v-erb-b) oncogene homolog 3; PI3K (p85), 85 kDa regulatory subunit of phosphatidylinositol 3-kinase.
